Molecular regulatory mechanisms of MQC
Pharmacological potential of Chinese botanical drugs in managing chronic kidney disease by targeting mitochondrial quality control. Hongyu Liu, et al. Front Pharmacol. 2026 Feb 19;16(NA). PMC12960602, F1

Molecular regulatory mechanisms of MQC. The main mechanisms of MQC include mitochondrial dynamics, mitochondrial biogenesis, mitochondrial oxidative stress, mitophagy, and mitochondrial apoptosis. (A) Mitochondrial fusion and fission jointly maintain mitochondrial dynamics stability. MFN1/2 and OPA1 are key regulators of mitochondrial fusion, while DRP1 is a key regulator of mitochondrial fission. When fusion and fission are imbalanced, cytochrome C (Cyt C) release increases, ultimately leading to mitochondrial apoptosis; (B) PGC-1α plays a central role in mitochondrial biogenesis. Several regulators, including SIRT and AMPK, are involved in the regulation of PGC-1α expression and activity. Reduced PGC-1α expression leads to weakened mitochondrial biogenesis, promoting inflammation and apoptosis; (C) When mitochondria undergo oxidative stress, the activity of their antioxidant enzymes and molecules (SOD, GSH) decreases, leading to increased Cyt C release and promoting inflammation and apoptosis; (D) Maintenance of MMP is a prerequisite for inhibiting abnormal mitophagy. A decrease in membrane potential stimulates the activation of the Parkin/PINK1 pathway, leading to the formation of autophagosomes, ultimately resulting in mitophagy and degradation; (E) mtDNA damage and/or activation of apoptotic genes leads to increased expression of pro-apoptotic/anti-apoptotic protein ratio (Bax/Bcl-2), which in turn activates downstream caspase-3 expression, resulting in mitochondrial apoptosis

Candidate Homo sapiens genes, from OCR of the figure and alias matching: MFN2, MFN1, OPA1, BAX, SIRT3, SIRT1, NRF1, MRPL12, PINK1
Candidate Mus musculus genes, from OCR of the figure and alias matching: Mfn2, Mfn1, Opa1, Bax, Sirt3, Sirt1, Nrf1, Mrpl12, Pink1
